1,2-diacyl-sn-glycerol 3-phosphate (Homo sapiens): relations recorded in HumanCyc
The pairs below are inferred automatically from reactions and complexes. Any citations are for those, not for the pair itself.

1,2-diacyl-sn-glycerol 3-phosphate is produced from 6-(alpha-D-glucosaminyl)-1-phosphatidyl-1D-myo-inositol zwitterion; N-acylphosphatidylethanolamine.